Organism: Caenorhabditis elegans

Receptors in cell-cell communication lists:
- daf-2 (Insulin-like receptor): listed by Armingol 2022; Insulin signaling; secreted; ILP to IGFR; literature supported

Ligand: ins-30